ACVRL1 (Homo sapiens): relations recorded in HumanCyc
The pairs below are inferred automatically from reactions and complexes. Any citations are for those, not for the pair itself.

ACVRL1 catalyses a step that follows the step catalysed by OGA [PMID 11788610].